Staphyloxanthin (cpd14869) in ModelSEED biochemistry

formula C51H78O8, charge 0, mass 818.0; SMILES CCC(C)CCCCCCCCCCC(=O)OC[C@H]1O[C@@H](OC(=O)/C(C)=C/C=C/C(C)=C/C=C/C(C)=C/C=C/C=C(C)/C=C/C=C(\C)CCC=C(C)C)[C@H](O)[C@@H](O)[C@@H]1O; InChIKey PDOUICUKTQRPHO-MENSNCDRSA-N

Synonyms: beta-D-glucopyranosyl 1-O-(4,4'-diaponeurosporen-4-oate)-6-O-(12-methyltetradecanoate)

KEGG C16148; MetaCyc CPD-9916

Formed in:
- Glycosyl-4,4'-diaponeurosporenoate + 12-methyltetradecanoyl-coA <=> CoA + Staphyloxanthin (rxn48364, EC 2.3.1.M49)
Consumed in:
- Staphyloxanthin => Glycosyl-4,4'-diaponeurosporenoate (rxn07471, EC 2.3.1.-)
- Staphyloxanthin => Glycosyl-4,4'-diaponeurosporenoate + 12-Methyltetradecanoic acid (rxn11685, EC 2.3.1.-)